Platelet-activating factor acetylhydrolase (gene PLA2G7, UniProt Q13093, HMDBP00523, locus 6p21.2-p12); also called 1-alkyl-2-acetylglycerophosphocholine esterase, 2-acetyl-1-alkylglycerophosphocholine esterase, Group-VIIA phospholipase A2, LDL-PLA(2), LDL-associated phospholipase A2, PAF 2-acylhydrolase, PAF acetylhydrolase, gVIIA-PLA2

Organism: Homo sapiens
Type: enzyme
EC: 3.1.1.47
Location: Secreted; extracellular space
General function: Involved in 1-alkyl-2-acetylglycerophosphocholine esterase activity
Specific function: Modulates the action of platelet-activating factor (PAF) by hydrolyzing the sn-2 ester bond to yield the biologically inactive lyso-PAF. Has a specificity for substrates with a short residue at the sn-2 position. It is inactive against long-chain phospholipids.

Reactions
1-alkyl-2-acetyl-sn-glycero-3-phosphocholine + Water = 1-alkyl-sn-glycero-3-phosphocholine + Acetic acid (experimental data)
2-Acetyl-1-alkyl-sn-glycero-3-phosphocholine + Water = 1-Organyl-2-lyso-sn-glycero-3-phosphocholine + Acetic acid (experimental data; R04452)

Pathways
Ether lipid metabolism (map00565)

Associated metabolites
Acetic acid; LysoPC(0:0/18:0); LysoPC(10:0/0:0); LysoPC(14:0/0:0); LysoPC(14:1(9Z)/0:0); LysoPC(15:0/0:0); LysoPC(16:0/0:0); LysoPC(16:1(9Z)/0:0); LysoPC(17:0/0:0); LysoPC(18:0/0:0); LysoPC(18:1(11Z)/0:0); LysoPC(18:1(9Z)/0:0); LysoPC(18:2(9Z,12Z)/0:0); LysoPC(18:3(6Z,9Z,12Z)/0:0); LysoPC(18:3(9Z,12Z,15Z)/0:0); LysoPC(18:4(6Z,9Z,12Z,15Z)/0:0); LysoPC(20:0/0:0); LysoPC(20:1(11Z)/0:0); LysoPC(20:2(11Z,14Z)/0:0); LysoPC(20:3(5Z,8Z,11Z)/0:0); LysoPC(20:3(8Z,11Z,14Z)/0:0); LysoPC(20:4(5Z,8Z,11Z,14Z)/0:0); LysoPC(20:4(8Z,11Z,14Z,17Z)/0:0); LysoPC(20:5(5Z,8Z,11Z,14Z,17Z)/0:0); LysoPC(22:0/0:0); LysoPC(22:1(13Z)/0:0); LysoPC(22:2(13Z,16Z)/0:0); LysoPC(22:4(7Z,10Z,13Z,16Z)/0:0); LysoPC(22:5(4Z,7Z,10Z,13Z,16Z)/0:0); LysoPC(22:5(7Z,10Z,13Z,16Z,19Z)/0:0); LysoPC(22:6(4Z,7Z,10Z,13Z,16Z,19Z)/0:0); LysoPC(24:0/0:0); LysoPC(24:1(15Z)/0:0); LysoPC(O-18:0/0:0); LysoPC(P-16:0/0:0); LysoPC(P-18:1(9Z)/0:0); Water; 1-O-Hexadecyl-sn-glycero-3-phosphocholine

Gene Ontology
Biological process: lipid catabolic process; positive regulation of inflammatory response; low-density lipoprotein particle remodeling; lipid oxidation; plasma lipoprotein particle oxidation; positive regulation of monocyte chemotaxis
Cellular component: low-density lipoprotein particle
Function: hydrolase activity, acting on ester bonds; catalytic activity; hydrolase activity; carboxylesterase activity; 1-alkyl-2-acetylglycerophosphocholine esterase activity
Molecular function: phospholipid binding; 1-alkyl-2-acetylglycerophosphocholine esterase activity; calcium-independent phospholipase A2 activity
Process: metabolic process; primary metabolic process; lipid metabolic process; lipid catabolic process

References
PMID 14574404, PMID 15489334, PMID 7700381, PMID 8624782, PMID 7592717, PMID 18784071, PMID 19394314, PMID 8675689, PMID 9245731, PMID 9412624, PMID 9472966, PMID 9759612, PMID 10733466